Pathway: hydrogen sulfide biosynthesis
Organism: Pseudomonas fluorescens (strain SBW25)

Class: Sulfur metabolism

Sub-pathway: sulfite from sulfate
Step 1 of 3: Sulfate adenylyltransferase subunit 2, gene cysD (PFLU_0760), UniProt C3KDP1, EC 2.7.7.4
  sulfate + ATP + H(+) = adenosine 5'-phosphosulfate + diphosphate [RHEA:18133]
  Evidence for the pathway: by sequence model
